Deoxycholic Acid
Pusa sibirica, Comparative Toxicogenomics Database, MeSH D003840

Deoxycholic Acid results in increased expression of mRNA:
- NR1I3 (PMID 16929008)
